FnrN regulon
Acetobacter pasteurianus IFO 3283-01, RegPrecise 3

Biological process: Oxidative stress response; Nitrogen fixation
Effector: Oxygen
Regulator family: CRP
Regulator locus tag: APA01_25650
Regulog: FnrN - Rhodospirillales
Regulator type: Transcription factor
Regulation mode: activator (repressor)
Size: 3 genes in 2 operons
Method: comparative genomics reconstruction; positions are relative to the first gene's start codon

Regulated operons:
- fnrN. Site: GCCTTGATTTAGATCAAATC at -207 (score 6). Genes: fnrN (APA01_25650): Nitrogen fixation and oxygen response transcriptional regulator FnrN, Crp family.
- ompW-hemN. Site: GATTTGATCTAAATCAAGGC at -90 (score 6). Genes: ompW (APA01_25640): Outer membrane protein W precursor; hemN (APA01_25630): Coproporphyrinogen III oxidase, oxygen-independent (EC 1.3.99.22).
